SULT1C3 (Sulfotransferase 1C3, Q6IMI6), Homo sapiens
====================================================

Lipid metabolism enzyme curated in SwissLipids (SLP:000001649). Curated reactions: 1.

1. 1 3'-phosphoadenosine-5'-phosphosulfate + 1 lithocholate => 1 adenosine 3',5'-bisphosphate + 1 H+ + 1 lithocholate sulfate (RHEA:51065)